Pathway: GMP biosynthesis
Organism: Salmonella choleraesuis (strain SC-B67)

Class: Purine metabolism

Sub-pathway: GMP from XMP (L-Gln route)
Step 1 of 1: GMP synthase [glutamine-hydrolyzing], gene guaA (SCH_2508), UniProt Q57LJ8, EC 6.3.5.2
  XMP + L-glutamine + ATP + H2O = GMP + L-glutamate + AMP + diphosphate + 2 H(+) [RHEA:11680]
  Function: Catalyzes the synthesis of GMP from XMP.
  Evidence for the pathway: by sequence model
